Mulberry2020 - Two-layered, self-organizing multicellular structure where all cells are one of the two genotypes (BioModels MODEL2009210003)

This model generates a two-layered, multicellular structure from a simple cell-cell signaling model. The cell signaling model is described by a system of ordinary differential equations, and is coupled with a cellular potts model. The model is in the MorpheusML format (https://morpheus.gitlab.io). The model will initialize with a random configuration of cells (which can be one of two types) which will then self-organize to form a two-layered structure. This file was used to produce Figure 2 in Mulberry and Keshet, 2020.
Publication: Self-organized multicellular structures from simple cell signaling: a computational model | Nicola Mulberry, Leah Edelstein-Keshet | Physical Biology , 8/ 2020 , DOI: 10.1088/1478-3975/abb2dc | Simon Fraser University, University of British Columbia | Recent synthetic biology experiments reveal that signaling modules designed to target cell-cell adhesion enable self-organization of multicellular structures [Toda, 2018]. Changes in homotypic adhesion that arise through contact-dependent signaling networks result in sorting of an aggregate into two- or three-layered structures. Here we investigate the formation, maintenance, and robustness of such self-organization in the context of a computational model. To do so, we use an established model for Notch/Ligand signaling within cells to set up differential E-cadherin expression. This signaling model is integrated with the Cellular Potts Model to track state changes, adhesion, and cell sorting in a group of cells. The resulting multicellular structures are in accordance with those observed in the experimental reference. In addition to reproducing these experimental results, we track the dynamics of the evolving structures and cell states to understand how such morphologies are dynamically maintained. This appears to be an important developmental principle that was not emphasized in previous models. Our computational model facilitates more detailed understanding of the link between intra- and intercellular signaling, spatio-temporal rearrangement, and emergent behaviour at the scale of hundred(s) of cells.

Format: MorpheusML